MNXR201572: taxoid 2alpha-hydroxylase

Reaction: reduced [NADPH--hemoprotein reductase] + taxusin + O2 = oxidized [NADPH--hemoprotein reductase] + 2alpha-hydroxytaxusin + H2O
Not balanced or not checked.
Compounds:
- reduced [NADPH--hemoprotein reductase] (MNXM1090405; rheaG:11964)
- taxusin (MNXM5939; chebi:63664), C28H40O8, charge 0, SMILES C=C1[C@@H](OC(C)=O)CC[C@]2(C)[C@@H]1C[C@@H]1C[C@H](OC(C)=O)C(C)=C([C@@H](OC(C)=O)[C@@H]2OC(C)=O)C1(C)C
- O2 (MNXM735438; chebi:15379), O2, charge 0, SMILES O=O
- oxidized [NADPH--hemoprotein reductase] (MNXM1090406; rheaG:11965)
- 2alpha-hydroxytaxusin (MNXM97388; chebi:190505), C28H40O9, charge 0, SMILES C=C1[C@@H](OC(C)=O)CC[C@@]2(C)[C@@H](OC(C)=O)[C@H](OC(C)=O)C3=C(C)[C@@H](OC(C)=O)C[C@@H]([C@@H](O)[C@H]12)C3(C)C
- H2O (WATER; mnx:WATER), H2O, charge 0, SMILES [H]O[H]
EC numbers: 1.14.14.183 (taxoid 2alpha-hydroxylase)

The same reaction in each source database:
- Rhea 71399: taxusin + reduced [NADPH--hemoprotein reductase] + O2 = 2alpha-hydroxytaxusin + oxidized [NADPH--hemoprotein reductase] + H2O + H(+)
